Pathway: L-valine biosynthesis
Organism: Xanthomonas oryzae pv. oryzae (strain MAFF 311018)

Class: Amino-acid biosynthesis

Sub-pathway: L-valine from pyruvate
Step 2 of 4: Ketol-acid reductoisomerase (NADP(+)), gene ilvC (XOO0865), UniProt Q2P757, EC 1.1.1.86
  (2R)-2,3-dihydroxy-3-methylbutanoate + NADP(+) = (2S)-2-acetolactate + NADPH + H(+) [RHEA:22068]
  (2R,3R)-2,3-dihydroxy-3-methylpentanoate + NADP(+) = (S)-2-ethyl-2-hydroxy-3-oxobutanoate + NADPH + H(+) [RHEA:13493]
  Cofactors: Mg(2+)
  Function: Involved in the biosynthesis of branched-chain amino acids (BCAA). Catalyzes an alkyl-migration followed by a ketol-acid reduction of (S)-2-acetolactate (S2AL) to yield (R)-2,3-dihydroxy-isovalerate. In the isomerase reaction, S2AL is rearranged via a Mg-dependent methyl migration to produce 3-hydroxy-3-methyl-2-ketobutyrate (HMKB). In the reductase reaction, this 2-ketoacid undergoes a metal-dependent reduction by NADPH to yield (R)-2,3-dihydroxy-isovalerate.
  Evidence for the pathway: by sequence model
Step 3 of 4: Dihydroxy-acid dehydratase, gene ilvD (XOO3996), UniProt Q2NY76, EC 4.2.1.9
  (2R)-2,3-dihydroxy-3-methylbutanoate => 3-methyl-2-oxobutanoate + H2O [RHEA:24809]
  (2R,3R)-2,3-dihydroxy-3-methylpentanoate => (S)-3-methyl-2-oxopentanoate + H2O [RHEA:27694]
  Cofactors: [2Fe-2S] cluster, Mg(2+)
  Evidence for the pathway: by sequence model
